MYB63 regulon
Arabidopsis thaliana, AGRIS AtRegNet

Regulator gene: AT1G79180, myb domain protein 63

Targets (5):
- 4CL1 (AT1G51680), 4-coumarate:CoA ligase 1: direct, Taylor-Teeples et al. 2014, PMID 25533953
- C4H (AT2G30490), cinnamate-4-hydroxylase: direct, Taylor-Teeples et al. 2014, PMID 25533953
- IRX1 (AT4G18780), cellulose synthase family protein: direct, Taylor-Teeples et al. 2014, PMID 25533953
- CCoAOMT1 (AT4G34050), S-adenosyl-L-methionine-dependent methyltransferases superfamily protein: direct, Taylor-Teeples et al. 2014, PMID 25533953
- HCT (AT5G48930), hydroxycinnamoyl-CoA shikimate/quinate hydroxycinnamoyl transferase: direct, Taylor-Teeples et al. 2014, PMID 25533953
